MNXR184613: reaction in the MetaNetX namespace

Reaction: 2 CPD-20917 + Reduced-Flavoproteins = 2 Cob-I-alamin-CblC + Oxidized-Flavoproteins
Not balanced or not checked.

The same reaction in each source database:
- ModelSEED rxn42445: 3 H+ + Oxidized-Flavoproteins + 2 Cob-I-alamin-CblC = Reduced-Flavoproteins + 2 CPD-20917
